MNXR159594: Transport of MetGlntyr, Extracellular

Reaction: PMF (MNXM01) [side 1] + Met-Gln-Tyr (MNXM744795) [side 1] = PMF (MNXM01) [side 2] + Met-Gln-Tyr (MNXM744795) [side 2]
Mass and charge balanced. Transport between compartments.
Compounds:
- PMF (MNXM01; mnx:PMF), H, charge 1, SMILES [H+]
- Met-Gln-Tyr (MNXM744795; chebi:160682), C19H28N4O6S, charge 0, SMILES CSCC[C@H](N)C(=O)N[C@@H](CCC(N)=O)C(=O)N[C@@H](CC1=CC=C(O)C=C1)C(=O)O

The same reaction in each source database:
- BiGG METGLNTYRt (Transport of MetGlntyr, Extracellular): H+ [cytosol] + Methionyl-Glutaminyl-Tyrosine [cytosol] = H+ [extracellular] + Methionyl-Glutaminyl-Tyrosine [extracellular]
- VMH METGLNTYRt: h [extracellular] + Methionyl-Glutaminyl-Tyrosine [extracellular] => h [cytosol] + Methionyl-Glutaminyl-Tyrosine [cytosol]
